Curated chemical-gene interactions, Comparative Toxicogenomics Database
Organism: Rattus norvegicus

The compound results in increased cleavage of protein:
- Casp3 (PMID 36603777)

Effects on cell and tissue processes:
- Amiodarone promotes the reaction [the compound results in decreased cellular metabolic process], in Pancreas, Cell Line (PMID 36603777)
- Clonidine inhibits the reaction [the compound results in decreased cellular metabolic process], in Pancreas, Cell Line (PMID 36603777)
- Erythromycin promotes the reaction [the compound results in decreased cellular metabolic process], in Pancreas, Cell Line (PMID 36603777)
- Imipramine promotes the reaction [the compound results in decreased cellular metabolic process], in Pancreas, Cell Line (PMID 36603777)
- the compound results in decreased cellular metabolic process, in Pancreas, Cell Line (PMID 36603777)
- Quinidine promotes the reaction [the compound results in decreased cellular metabolic process], in Pancreas, Cell Line (PMID 36603777)
- the compound results in increased cysteine-type endopeptidase activity, in Pancreas, Cell Line (PMID 36603777)
- [Dexamethasone results in increased hepatocyte differentiation] which affects the susceptibility to the compound, in Hepatocytes, Cell Line (PMID 36603777)
- the compound results in increased lactate dehydrogenase activity, in Pancreas, Cell Line, Extracellular Fluid (PMID 36603777)
- the compound affects regulation of mitochondrial membrane potential, in Pancreas, Cell Line, Mitochondria (PMID 36603777)

Compound: M8OI compound (MeSH C000712174)
